Pathway figure: Therapeutic Targets and Mechanism of Xingpi Jieyu Decoction in Depression: A Network Pharmacology Study
Paper: Therapeutic Targets and Mechanism of Xingpi Jieyu Decoction in Depression: A Network Pharmacology Study. Ze Chang, et al. Evid Based Complement Alternat Med. 2021;2021:5516525. PMC8249129, F8
Candidate Homo sapiens genes, from OCR of the figure and alias matching: CA1, SRC, BCL2, GSK3B, MTOR, MYC
Candidate Mus musculus genes, from OCR of the figure and alias matching: Src, Bcl2, Gsk3b, Mtor, Myc

Caption: XPJYD regulates the PI3K-Akt signaling pathway.
